Reaction: NADH + H+ + O2 + Zeaxanthin <-> NAD+ + H2O + Violaxanthin (SABIO-RK)

Spinacia oleracea: zeaxanthin epoxidase (EC 1.14.15.21), SOVF_077800 (A0A0K9RDW0). Source: FAD is a further essential cofactor of the NAD(P)H and O2-dependent zeaxanthin-epoxidase (PMID 8521963).
  - O2 + NADH + Zeaxanthin + H+ => H2O + NAD+ + Violaxanthin; tissue leaf; cofactor FAD; rate law Michaelis-Menten; 25 °C; concentration(FAD) 1e-05 M, concentration(NADH) 0.00025 to 0.002 M, Vmax 6.667e-10 mol/s, Km(NADH) 0.00054 M
  - NADH + O2 + H+ + Zeaxanthin => H2O + Violaxanthin + NAD+; tissue leaf; rate law Michaelis-Menten; 25 °C; Vmax 3.833e-10 mol/s, Km(NADH) 0.00087 M, concentration(NADH) 0.00025 to 0.004 M
  - H+ + Zeaxanthin + O2 + NADH => Violaxanthin + NAD+ + H2O; tissue leaf; inhibited by Diphenyleneiodonium chloride; cofactor FAD